A mathematical model (Homo sapiens)

681. TAG160_161_161@lyso __> TAG160_161_161@endo : TAG160_161_161 [lyso] => TAG160_161_161 [micro]
682. TAG160_161_161@cyto __> TAG160_161_161@golgi : TAG160_161_161 [cyto] => TAG160_161_161 [micro]
683. IMP <=> Hypoxanthine + PRPP : IMP [cyto] <=> Hypoxanthine [cyto] + PRPP [cyto]
684. DG180_181 + CDP_ethanolamine __> PE180_181 + CMP : DG180_181 [cyto] + CDP_ethanolamine [cyto] => PE180_181 [cyto] + CMP [cyto]
685. Creatinine@cyto <=> Creatinine@mito : Creatinine [cyto] <=> Creatinine [mito]
686. Thiamin@ext <=> Thiamin@cyto : Thiamin [ext] <=> Thiamin [cyto]
687. TAG180_181_202@cyto __> TAG180_181_202@golgi : TAG180_181_202 [cyto] => TAG180_181_202 [micro]
688. TAG180_181_202@lyso __> TAG180_181_202@endo : TAG180_181_202 [lyso] => TAG180_181_202 [micro]
689. Fructose@ext <=> Fructose@cyto : Fructose [ext] <=> Fructose [cyto]
690. _2E__Hexadecenoyl_CoA + NADPH __> Palmitoyl_CoA + NADP+ : _2E__Hexadecenoyl_CoA [mito] + NADPH [mito] => Palmitoyl_CoA [mito] + NADP+ [mito]
691. CTP + DG204_182_P __> CDP_DG204_182 : CTP [mito] + DG204_182_P [mito] => CDP_DG204_182 [mito]
692. CTP + DG204_182_P __> CDP_DG204_182 : CTP [cyto] + DG204_182_P [cyto] => CDP_DG204_182 [cyto]
693. Orotidine_5P <=> Orotate + PRPP : Orotidine_5P [cyto] <=> Orotate [cyto] + PRPP [cyto]
694. Formate@cyto <=> Formate@endo : Formate [cyto] <=> Formate [micro]
695. Formate@ext <=> Formate@cyto : Formate [ext] <=> Formate [cyto]
696. Formate@cyto <=> Formate@mito : Formate [cyto] <=> Formate [mito]
697. CTP + DG182_202_P __> CDP_DG182_202 : CTP [cyto] + DG182_202_P [cyto] => CDP_DG182_202 [cyto]
698. CTP + DG182_202_P __> CDP_DG182_202 : CTP [mito] + DG182_202_P [mito] => CDP_DG182_202 [mito]
699. cGMP __> GMP : cGMP [cyto] => GMP [cyto]
700. HDL <=> 2 ApoA1 + 90 PC_pool + 30 PS_pool + 20 Cholesterol + 25 PE_pool + 75 SM_pool : HDL [lyso] <=> 2 ApoA1 [lyso] + 90 PC_pool [lyso] + 30 PS_pool [lyso] + 20 Cholesterol [lyso] + 25 PE_pool [lyso] + 75 SM_pool [lyso]
701. PE182_202@lyso <=> PE182_202@micro : PE182_202 [lyso] <=> PE182_202 [micro]
702. PE182_202@cyto <=> PE182_202@micro : PE182_202 [cyto] <=> PE182_202 [micro]
703. Arginine + O2 + NADPH __> N__omega__Hydroxyarginine + NADP+ : Arginine [cyto] + O2 [cyto] + NADPH [cyto] => N__omega__Hydroxyarginine [cyto] + NADP+ [cyto]
704. Acetate@cyto <=> Acetate@mito : Acetate [cyto] <=> Acetate [mito]
705. Acetate@ext <=> Acetate@cyto : Acetate [ext] <=> Acetate [cyto]
706. Acetate@peroxy <=> Acetate@cyto : Acetate [peroxy] <=> Acetate [cyto]
707. ATP + Glyceraldehyde __> ADP + GAP : ATP [cyto] + Glyceraldehyde [cyto] => ADP [cyto] + GAP [cyto]
708. GalCerd181_180@cyto <=> GalCerd181_180@micro : GalCerd181_180 [cyto] <=> GalCerd181_180 [micro]
709. GalCerd181_180@cyto <=> GalCerd181_180@lyso : GalCerd181_180 [cyto] <=> GalCerd181_180 [lyso]
710. Dihydrobiopterin + NADH __> Tetrahydrobiopterin + NAD+ : Dihydrobiopterin [cyto] + NADH [cyto] => Tetrahydrobiopterin [cyto] + NAD+ [cyto]
711. PS182_204 __> PE182_204 : PS182_204 [mito] => PE182_204 [mito]
712. PS182_204 __> PE182_204 : PS182_204 [lyso] => PE182_204 [lyso]
713. Glucosamine_6P + Acetyl_CoA __> CoA + N_Acetylglucosamine_6P : Glucosamine_6P [cyto] + Acetyl_CoA [cyto] => CoA [cyto] + N_Acetylglucosamine_6P [cyto]
714. Isovaleryl_CoA __> 3_Methylcrotonyl_CoA : Isovaleryl_CoA [mito] => 3_Methylcrotonyl_CoA [mito]
715. Dihydrolipoamide + NAD+ <=> Lipoamide + NADH : Dihydrolipoamide [mito] + NAD+ [mito] <=> Lipoamide [mito] + NADH [mito]
716. THF@ext <=> THF@cyto : THF [ext] <=> THF [cyto]
717. PE204_224 __> DG204_224_P + Ethanolamine : PE204_224 [cyto] => DG204_224_P [cyto] + Ethanolamine [cyto]
718. N_Acetylneuraminate <=> N_Acetyl_D_mannosamine + Pyruvate : N_Acetylneuraminate [cyto] <=> N_Acetyl_D_mannosamine [cyto] + Pyruvate [cyto]
719. Oleoyl_CoA + Cholesterol __> CoA + Cholesterol_ester_ol : Oleoyl_CoA [cyto] + Cholesterol [cyto] => CoA [cyto] + Cholesterol_ester_ol [cyto]
720. 1MG181_3P + Oleoyl_CoA __> DG181_181_P + CoA : 1MG181_3P [mito] + Oleoyl_CoA [mito] => DG181_181_P [mito] + CoA [mito]
721. 1MG181_3P + Oleoyl_CoA __> DG181_181_P + CoA : 1MG181_3P [cyto] + Oleoyl_CoA [cyto] => DG181_181_P [cyto] + CoA [cyto]
722. DG203_204 + CDP_ethanolamine __> PE203_204 + CMP : DG203_204 [cyto] + CDP_ethanolamine [cyto] => PE203_204 [cyto] + CMP [cyto]
723. Isobutyryl_CoA + FAD __> Methacrylyl_CoA + FADH2 : Isobutyryl_CoA [mito] + FAD [mito] => Methacrylyl_CoA [mito] + FADH2 [mito]
724. DG160_161 + CDP_ethanolamine __> PE160_161 + CMP : DG160_161 [cyto] + CDP_ethanolamine [cyto] => PE160_161 [cyto] + CMP [cyto]
725. PS182_202@endo <=> PS182_202@mito : PS182_202 [micro] <=> PS182_202 [mito]
726. PS182_202@lyso <=> PS182_202@endo : PS182_202 [lyso] <=> PS182_202 [micro]
727. PS182_202@cyto <=> PS182_202@endo : PS182_202 [cyto] <=> PS182_202 [micro]
728. TAG182_203_225@cyto __> TAG182_203_225@golgi : TAG182_203_225 [cyto] => TAG182_203_225 [micro]
729. TAG182_203_225@lyso __> TAG182_203_225@endo : TAG182_203_225 [lyso] => TAG182_203_225 [micro]
730. PI204_224@micro __> PI204_224@mito : PI204_224 [micro] => PI204_224 [mito]
731. PI204_224@cyto __> PI204_224@micro : PI204_224 [cyto] => PI204_224 [micro]
732. PI204_224@cyto __> PI204_224@lyso : PI204_224 [cyto] => PI204_224 [lyso]
733. PI204_224@lyso __> PI204_224@micro : PI204_224 [lyso] => PI204_224 [micro]
734. Histamine@ext <=> Histamine@cyto : Histamine [ext] <=> Histamine [cyto]
735. PE204_224@cyto <=> PE204_224@micro : PE204_224 [cyto] <=> PE204_224 [micro]
736. PE204_224@lyso <=> PE204_224@micro : PE204_224 [lyso] <=> PE204_224 [micro]
737. PS_pool __> PS182_204 : PS_pool [lyso] => PS182_204 [lyso]
738. 2_Lysolecithin_pool __> LPC00_204 : 2_Lysolecithin_pool [lyso] => LPC00_204 [lyso]
739. PS180_181@lyso <=> PS180_181@endo : PS180_181 [lyso] <=> PS180_181 [micro]
740. PS180_181@cyto <=> PS180_181@endo : PS180_181 [cyto] <=> PS180_181 [micro]
741. PS180_181@endo <=> PS180_181@mito : PS180_181 [micro] <=> PS180_181 [mito]
742. 3 O2 + 3 NADPH + Lanosterol __> 4,4_Dimethyl_5alpha_cholesta_8,14,24_trien_3beta_ol + Formate + 3 NADP+ : 3 O2 [micro] + 3 NADPH [micro] + Lanosterol [micro] => 4,4_Dimethyl_5alpha_cholesta_8,14,24_trien_3beta_ol [micro] + Formate [micro] + 3 NADP+ [micro]
743. 3 O2 + 3 NADPH + Lanosterol __> 4,4_Dimethyl_5alpha_cholesta_8,14,24_trien_3beta_ol + Formate + 3 NADP+ : 3 O2 [peroxy] + 3 NADPH [peroxy] + Lanosterol [peroxy] => 4,4_Dimethyl_5alpha_cholesta_8,14,24_trien_3beta_ol [peroxy] + Formate [peroxy] + 3 NADP+ [peroxy]
744. NADPH + 6_Pyruvoyltetrahydropterin __> 6_Lactoyl_5,6,7,8_tetrahydropterin + NADP+ : NADPH [cyto] + 6_Pyruvoyltetrahydropterin [cyto] => 6_Lactoyl_5,6,7,8_tetrahydropterin [cyto] + NADP+ [cyto]
745. 8Z_11Z_14Z_17Z_eicosatetraenoyl_CoA@cyto __> 8Z_11Z_14Z_17Z_eicosatetraenoyl_CoA@mito : 8Z_11Z_14Z_17Z_eicosatetraenoyl_CoA [cyto] => 8Z_11Z_14Z_17Z_eicosatetraenoyl_CoA [mito]
746. NAD+ + Malate __> OAA + NADH : NAD+ [mito] + Malate [mito] => OAA [mito] + NADH [mito]
747. NAD+ + Malate __> OAA + NADH : NAD+ [cyto] + Malate [cyto] => OAA [cyto] + NADH [cyto]
748. Stearoyl_CoA + DG160_161 __> TAG160_161_180 + CoA : Stearoyl_CoA [cyto] + DG160_161 [cyto] => TAG160_161_180 [cyto] + CoA [cyto]
749. Acetyl_CoA __> CoA + Acetate : Acetyl_CoA [mito] => CoA [mito] + Acetate [mito]
750. Acetyl_CoA __> CoA + Acetate : Acetyl_CoA [peroxy] => CoA [peroxy] + Acetate [peroxy]
751. Acetyl_CoA __> CoA + Acetate : Acetyl_CoA [cyto] => CoA [cyto] + Acetate [cyto]
752. Pyridoxamine@ext <=> Pyridoxamine@cyto : Pyridoxamine [ext] <=> Pyridoxamine [cyto]
753. ATP + UMP <=> ADP + UDP : ATP [cyto] + UMP [cyto] <=> ADP [cyto] + UDP [cyto]
754. ATP + UMP <=> ADP + UDP : ATP [mito] + UMP [mito] <=> ADP [mito] + UDP [mito]
755. Homogentisate + O2 __> 4_Maleylacetoacetate : Homogentisate [cyto] + O2 [cyto] => 4_Maleylacetoacetate [cyto]
756. Lauroyl_CoA@cyto __> Lauroyl_CoA@mito : Lauroyl_CoA [cyto] => Lauroyl_CoA [mito]
757. TAG180_181_204@cyto __> TAG180_181_204@golgi : TAG180_181_204 [cyto] => TAG180_181_204 [micro]
758. TAG180_181_204@lyso __> TAG180_181_204@endo : TAG180_181_204 [lyso] => TAG180_181_204 [micro]
759. Linoleoyl_CoA + sn_Glycerol_3P __> CoA + 1MG182_3P : Linoleoyl_CoA [cyto] + sn_Glycerol_3P [cyto] => CoA [cyto] + 1MG182_3P [cyto]
760. Linoleoyl_CoA + sn_Glycerol_3P __> CoA + 1MG182_3P : Linoleoyl_CoA [mito] + sn_Glycerol_3P [mito] => CoA [mito] + 1MG182_3P [mito]
761. Docosahexaenoyl_CoA + DG203_204 __> TAG203_204_226 + CoA : Docosahexaenoyl_CoA [cyto] + DG203_204 [cyto] => TAG203_204_226 [cyto] + CoA [cyto]
762. CDP_diacylglycerol_pool __> CDP_DG204_222 : CDP_diacylglycerol_pool [lyso] => CDP_DG204_222 [lyso]
763. TAG182_203_203 __> Dihomo_gamma_linolenate + DG182_203 : TAG182_203_203 [cyto] => Dihomo_gamma_linolenate [cyto] + DG182_203 [cyto]
764. GTP __> 6_[_1S,2R__1,2_Dihydroxy_3_triphosphooxypropyl]_7,8_dihydropterin + Formate : GTP [cyto] => 6_[_1S,2R__1,2_Dihydroxy_3_triphosphooxypropyl]_7,8_dihydropterin [cyto] + Formate [cyto]
765. TAG182_204_226 __> Docosahexaenoic_acid + DG182_204 : TAG182_204_226 [cyto] => Docosahexaenoic_acid [cyto] + DG182_204 [cyto]
766. TAG160_161_224@cyto __> TAG160_161_224@golgi : TAG160_161_224 [cyto] => TAG160_161_224 [micro]
767. TAG160_161_224@lyso __> TAG160_161_224@endo : TAG160_161_224 [lyso] => TAG160_161_224 [micro]
768. ATP + FMN __> FAD : ATP [cyto] + FMN [cyto] => FAD [cyto]
769. Eicosapentaenoic_acid@cyto <=> Eicosapentaenoic_acid@micro : Eicosapentaenoic_acid [cyto] <=> Eicosapentaenoic_acid [micro]
770. Eicosapentaenoic_acid@lyso __> Eicosapentaenoic_acid@cyto : Eicosapentaenoic_acid [lyso] => Eicosapentaenoic_acid [cyto]
771. _R__4_Phosphopantothenoyl_cysteine __> Phosphopantetheine : _R__4_Phosphopantothenoyl_cysteine [cyto] => Phosphopantetheine [cyto]
772. IMP <=> FAICAR : IMP [cyto] <=> FAICAR [cyto]
773. ATP + Methionine __> SAM : ATP [cyto] + Methionine [cyto] => SAM [cyto]
774. ATP + CoA + Propanoate __> AMP + Propanoyl_CoA : ATP [cyto] + CoA [cyto] + Propanoate [cyto] => AMP [cyto] + Propanoyl_CoA [cyto]
775. ATP + CoA + Propanoate __> AMP + Propanoyl_CoA : ATP [mito] + CoA [mito] + Propanoate [mito] => AMP [mito] + Propanoyl_CoA [mito]
776. Docosatetraenoic_acid@cyto <=> Docosatetraenoic_acid@micro : Docosatetraenoic_acid [cyto] <=> Docosatetraenoic_acid [micro]
777. Myristoyl_CoA + NADP+ __> _2E__Tetradecenoyl_CoA + NADPH : Myristoyl_CoA [mito] + NADP+ [mito] => _2E__Tetradecenoyl_CoA [mito] + NADPH [mito]
778. Docosapentaenoic_acid@ext + atp@cyto __> Docosapentaenoic_acid@cyto + adp@cyto : Docosapentaenoic_acid [ext] + ATP [cyto] => Docosapentaenoic_acid [cyto] + ADP [cyto]
779. Hypoxanthine + NAD+ __> Xanthine + NADH : Hypoxanthine [cyto] + NAD+ [cyto] => Xanthine [cyto] + NADH [cyto]
780. TAG225_226_226@lyso __> TAG225_226_226@endo : TAG225_226_226 [lyso] => TAG225_226_226 [micro]
781. TAG225_226_226@cyto __> TAG225_226_226@golgi : TAG225_226_226 [cyto] => TAG225_226_226 [micro]
782. Cystine __> Pyruvate + Thiocysteine + NH3 : Cystine [cyto] => Pyruvate [cyto] + Thiocysteine [cyto] + NH3 [cyto]
783. TAG182_203_226@cyto __> TAG182_203_226@golgi : TAG182_203_226 [cyto] => TAG182_203_226 [micro]
784. TAG182_203_226@lyso __> TAG182_203_226@endo : TAG182_203_226 [lyso] => TAG182_203_226 [micro]
785. PE_pool __> PE180_181 : PE_pool [lyso] => PE180_181 [lyso]
786. Stearoyl_CoA + Cholesterol __> CoA + Cholesterol_ester_stea : Stearoyl_CoA [cyto] + Cholesterol [cyto] => CoA [cyto] + Cholesterol_ester_stea [cyto]
787. Docosahexaenoyl_CoA + DG182_204 __> TAG182_204_226 + CoA : Docosahexaenoyl_CoA [cyto] + DG182_204 [cyto] => TAG182_204_226 [cyto] + CoA [cyto]
788. PC225_226 __> DG225_226_P + Choline : PC225_226 [cyto] => DG225_226_P [cyto] + Choline [cyto]
789. DG160_161_P __> DG160_161 : DG160_161_P [cyto] => DG160_161 [cyto]
790. Ethanolamine_P __> Ethanolamine : Ethanolamine_P [cyto] => Ethanolamine [cyto]
791. stearidonic acid + 2 NADPH + Malonyl_CoA __> Eicosatetraenoic_acid + CoA + 2 NADP+ : stearidonic acid [micro] + 2 NADPH [micro] + Malonyl_CoA [micro] => Eicosatetraenoic_acid [micro] + CoA [micro] + 2 NADP+ [micro]
792. PC203_204 + Serine __> PS203_204 + Choline : PC203_204 [cyto] + Serine [cyto] => PS203_204 [cyto] + Choline [cyto]
793. Eicosatetraenoic_acid + O2 + 2 Ferrocytochrome b5 __> Eicosapentaenoic_acid + 2 Ferricytochrome b5 : Eicosatetraenoic_acid [cyto] + O2 [cyto] + 2 Ferrocytochrome b5 [cyto] => Eicosapentaenoic_acid [cyto] + 2 Ferricytochrome b5 [cyto]
794. Docosahexaenoyl_CoA@cyto __> Docosahexaenoyl_CoA@mito : Docosahexaenoyl_CoA [cyto] => Docosahexaenoyl_CoA [mito]
795. TAG160_161_181@lyso __> TAG160_161_181@endo : TAG160_161_181 [lyso] => TAG160_161_181 [micro]
796. TAG160_161_181@cyto __> TAG160_161_181@golgi : TAG160_161_181 [cyto] => TAG160_161_181 [micro]
797. CDP_DG203_204@lyso __> CDP_DG203_204@cyto : CDP_DG203_204 [lyso] => CDP_DG203_204 [cyto]
798. 2_og@ext __> 2_og@cyto : AKG [ext] => AKG [cyto]
799. AKG@cyto __> AKG@mito : AKG [cyto] => AKG [mito]
800. Leucine + AKG <=> Glutamate + 4_Methyl_2_oxopentanoate : Leucine [mito] + AKG [mito] <=> Glutamate [mito] + 4_Methyl_2_oxopentanoate [mito]
801. L_Lactate + NAD+ <=> Pyruvate + NADH : L_Lactate [mito] + NAD+ [mito] <=> Pyruvate [mito] + NADH [mito]
802. L_Lactate + NAD+ <=> Pyruvate + NADH : L_Lactate [cyto] + NAD+ [cyto] <=> Pyruvate [cyto] + NADH [cyto]
803. L_Lactate + NAD+ <=> Pyruvate + NADH : L_Lactate [peroxy] + NAD+ [peroxy] <=> Pyruvate [peroxy] + NADH [peroxy]
804. Urate@cyto __> Urate@ext : Urate [cyto] => Urate [ext]
805. 2_Hydroxybutyrate@ext <=> 2_Hydroxybutyrate@cyto : 2_Hydroxybutyrate [ext] <=> 2_Hydroxybutyrate [cyto]
806. Thioredoxin + GTP __> dGTP + Oxidized thioredoxin : Thioredoxin [mito] + GTP [mito] => dGTP [mito] + Oxidized thioredoxin [mito]
807. Thioredoxin + GTP __> dGTP + Oxidized thioredoxin : Thioredoxin [cyto] + GTP [cyto] => dGTP [cyto] + Oxidized thioredoxin [cyto]
808. Nicotinate ribonucleotide __> Nicotinate D_ribonucleoside : Nicotinate ribonucleotide [cyto] => Nicotinate D_ribonucleoside [cyto]
809. Propanoyl_CoA + NADH __> 2_Methyl_3_oxopropanoate + CoA + NAD+ : Propanoyl_CoA [mito] + NADH [mito] => 2_Methyl_3_oxopropanoate [mito] + CoA [mito] + NAD+ [mito]
810. stearidonic acid@ext + atp@cyto __> stearidonic acid@cyto + adp@cyto : stearidonic acid [ext] + ATP [cyto] => stearidonic acid [cyto] + ADP [cyto]
811. Isocitrate@mito <=> cis_Aconitate@mito : Isocitrate [mito] <=> cis_Aconitate [mito]
812. Folate + NADPH __> Dihydrofolate + NADP+ : Folate [cyto] + NADPH [cyto] => Dihydrofolate [cyto] + NADP+ [cyto]
813. CTP __> CDP : CTP [cyto] => CDP [cyto]
814. Leucine@ext <=> Leucine@cyto : Leucine [ext] <=> Leucine [cyto]
815. Leucine@cyto __> Leucine@mito : Leucine [cyto] => Leucine [mito]
816. PE182_204@cyto <=> PE182_204@micro : PE182_204 [cyto] <=> PE182_204 [micro]
817. PE182_204@lyso <=> PE182_204@micro : PE182_204 [lyso] <=> PE182_204 [micro]
818. 10_Formyl_THF + NADP+ __> THF + NADPH : 10_Formyl_THF [cyto] + NADP+ [cyto] => THF [cyto] + NADPH [cyto]
819. DG204_224_P __> DG204_224 : DG204_224_P [cyto] => DG204_224 [cyto]
820. 36 Alanine + Cysteine + 24 Aspartate + 56 Glutamate + Phenylalanine + 3 Glycine + 2 Histidine + 12 Isoleucine + 39 Lysine + 33 Leucine + 6 Methionine + 5 Asparagine + Proline + 14 Glutamine + 14 Arginine + 15 Serine + 8 Threonine + 9 Valine + Tryptophan + 6 Tyrosine __> Tropomyosin_alpha1_chain : 36 Alanine [cyto] + Cysteine [cyto] + 24 Aspartate [cyto] + 56 Glutamate [cyto] + Phenylalanine [cyto] + 3 Glycine [cyto] + 2 Histidine [cyto] + 12 Isoleucine [cyto] + 39 Lysine [cyto] + 33 Leucine [cyto] + 6 Methionine [cyto] + 5 Asparagine [cyto] + 0 Proline [cyto] + 14 Glutamine [cyto] + 14 Arginine [cyto] + 15 Serine [cyto] + 8 Threonine [cyto] + 9 Valine [cyto] + 0 Tryptophan [cyto] + 6 Tyrosine [cyto] => Tropomyosin_alpha1_chain [cyto]
821. Sedoheptulose_7P + GAP <=> Ribose_5P + D_Xylulose_5P : Sedoheptulose_7P [cyto] + GAP [cyto] <=> Ribose_5P [cyto] + D_Xylulose_5P [cyto]
822. PC203_204 __> LPC00_204 + Dihomo_gamma_linolenate : PC203_204 [lyso] => LPC00_204 [lyso] + Dihomo_gamma_linolenate [lyso]
823. PC203_204 __> LPC00_204 + Dihomo_gamma_linolenate : PC203_204 [cyto] => LPC00_204 [cyto] + Dihomo_gamma_linolenate [cyto]
824. Linolenate@lyso __> Linolenate@cyto : Linolenate [lyso] => Linolenate [cyto]
825. Linolenate@lyso __> Linolenate@endo : Linolenate [lyso] => Linolenate [micro]
826. dCDP@cyto + adp@mito <=> dCDP@mito + adp@cyto : dCDP [cyto] + ADP [mito] <=> dCDP [mito] + ADP [cyto]
827. TAG182_203_204@cyto __> TAG182_203_204@golgi : TAG182_203_204 [cyto] => TAG182_203_204 [micro]
828. TAG182_203_204@lyso __> TAG182_203_204@endo : TAG182_203_204 [lyso] => TAG182_203_204 [micro]
829. ATP + Cerd181_180 __> ADP + Cerd181_180_1P : ATP [cyto] + Cerd181_180 [cyto] => ADP [cyto] + Cerd181_180_1P [cyto]
830. PE180_181 + Serine __> PS180_181 + Ethanolamine : PE180_181 [cyto] + Serine [cyto] => PS180_181 [cyto] + Ethanolamine [cyto]
831. ATP + Dephospho_CoA __> ADP + CoA : ATP [cyto] + Dephospho_CoA [cyto] => ADP [cyto] + CoA [cyto]
832. UDP_glucose + 2 NAD+ __> 2 NADH + UDP_glucuronate : UDP_glucose [cyto] + 2 NAD+ [cyto] => 2 NADH [cyto] + UDP_glucuronate [cyto]
833. Acetyl_CoA + Putrescine <=> CoA + N_Acetylputrescine : Acetyl_CoA [cyto] + Putrescine [cyto] <=> CoA [cyto] + N_Acetylputrescine [cyto]
834. 2 NADH + O2 + 6 ADP __> 2 NAD+ + 6 ATP : 2 NADH [mito] + O2 [mito] + 6 ADP [mito] => 2 NAD+ [mito] + 6 ATP [mito]
835. Nicotinate D_ribonucleoside <=> Nicotinate + Ribose_1P : Nicotinate D_ribonucleoside [cyto] <=> Nicotinate [cyto] + Ribose_1P [cyto]
836. PI182_202@micro __> PI182_202@mito : PI182_202 [micro] => PI182_202 [mito]
837. PI182_202@cyto __> PI182_202@lyso : PI182_202 [cyto] => PI182_202 [lyso]
838. PI182_202@lyso __> PI182_202@micro : PI182_202 [lyso] => PI182_202 [micro]
839. PI182_202@cyto __> PI182_202@micro : PI182_202 [cyto] => PI182_202 [micro]
840. TAG160_161_202 __> Eicosadienoic_acid + DG160_161 : TAG160_161_202 [cyto] => Eicosadienoic_acid [cyto] + DG160_161 [cyto]
841. Cholesterol_ester_palmn __> Cholesterol + Palmitolate : Cholesterol_ester_palmn [micro] => Cholesterol [micro] + Palmitolate [micro]
842. Cholesterol_ester_palmn __> Cholesterol + Palmitolate : Cholesterol_ester_palmn [cyto] => Cholesterol [cyto] + Palmitolate [cyto]
843. Cholesterol_ester_palmn __> Cholesterol + Palmitolate : Cholesterol_ester_palmn [lyso] => Cholesterol [lyso] + Palmitolate [lyso]
844. CMP __> Cytidine : CMP [cyto] => Cytidine [cyto]
845. Threonine __> 2_Oxobutyrate + NH3 : Threonine [cyto] => 2_Oxobutyrate [cyto] + NH3 [cyto]
846. NADH + 2 Ferricytochrome b5 __> NAD+ + 2 Ferrocytochrome b5 : NADH [cyto] + 2 Ferricytochrome b5 [cyto] => NAD+ [cyto] + 2 Ferrocytochrome b5 [cyto]
847. Cysteate + AKG <=> Glutamate + 3_Sulfopyruvate : Cysteate [mito] + AKG [mito] <=> Glutamate [mito] + 3_Sulfopyruvate [mito]
848. Cysteate + AKG <=> Glutamate + 3_Sulfopyruvate : Cysteate [cyto] + AKG [cyto] <=> Glutamate [cyto] + 3_Sulfopyruvate [cyto]
849. Cholesterol_ester_gla __> Cholesterol_ester_pool : Cholesterol_ester_gla [lyso] => Cholesterol_ester_pool [lyso]
850. Cholesterol_ester_gla __> Cholesterol_ester_pool : Cholesterol_ester_gla [cyto] => Cholesterol_ester_pool [cyto]
851. ATP + Deoxyguanosine __> ADP + dGMP : ATP [cyto] + Deoxyguanosine [cyto] => ADP [cyto] + dGMP [cyto]
852. ATP + Deoxyguanosine __> ADP + dGMP : ATP [mito] + Deoxyguanosine [mito] => ADP [mito] + dGMP [mito]
853. Acetyl_CoA + Glycine <=> CoA + L_2_Amino_acetoacetate : Acetyl_CoA [mito] + Glycine [mito] <=> CoA [mito] + L_2_Amino_acetoacetate [mito]
854. gamma_Linolenate + ATP + CoA __> gamma_Linolenoyl_CoA + AMP : gamma_Linolenate [cyto] + ATP [cyto] + CoA [cyto] => gamma_Linolenoyl_CoA [cyto] + AMP [cyto]
855. Nicotinamide D_ribonucleotide __> Nicotinate ribonucleotide + NH3 : Nicotinamide D_ribonucleotide [cyto] => Nicotinate ribonucleotide [cyto] + NH3 [cyto]
856. Triacylglycerol_pool __> TAG182_204_224 : Triacylglycerol_pool [lyso] => TAG182_204_224 [lyso]
857. Glutamine@cyto __> Glutamine@mito : Glutamine [cyto] => Glutamine [mito]
858. Glutamine@ext <=> Glutamine@cyto : Glutamine [ext] <=> Glutamine [cyto]
859. 3_Dehydrosphinganine + NADPH __> Sphinganine + NADP+ : 3_Dehydrosphinganine [cyto] + NADPH [cyto] => Sphinganine [cyto] + NADP+ [cyto]
860. Linoleate + 2 NADPH + Malonyl_CoA __> Eicosadienoic_acid + CoA + 2 NADP+ : Linoleate [micro] + 2 NADPH [micro] + Malonyl_CoA [micro] => Eicosadienoic_acid [micro] + CoA [micro] + 2 NADP+ [micro]
861. Ribose_1P + Adenine __> Adenosine : Ribose_1P [cyto] + Adenine [cyto] => Adenosine [cyto]
862. Cholesterol_ester_ol __> Cholesterol + Oleate : Cholesterol_ester_ol [lyso] => Cholesterol [lyso] + Oleate [lyso]
863. Cholesterol_ester_ol __> Cholesterol + Oleate : Cholesterol_ester_ol [cyto] => Cholesterol [cyto] + Oleate [cyto]
864. Cysteine@ext <=> Cysteine@cyto : Cysteine [ext] <=> Cysteine [cyto]
865. Cysteine@cyto __> Cysteine@mito : Cysteine [cyto] => Cysteine [mito]
866. Triacylglycerol_pool __> TAG182_203_204 : Triacylglycerol_pool [lyso] => TAG182_203_204 [lyso]
867. dATP@cyto + ATP@mito __> dATP@mito + ATP@cyto : dATP [cyto] + ATP [mito] => dATP [mito] + ATP [cyto]
868. Uracil + NADPH __> 5,6_Dihydrouracil + NADP+ : Uracil [cyto] + NADPH [cyto] => 5,6_Dihydrouracil [cyto] + NADP+ [cyto]
869. 2_Lysolecithin_pool __> LPC204_00 : 2_Lysolecithin_pool [lyso] => LPC204_00 [lyso]
870. 7 Alanine + 2 Cysteine + 23 Aspartate + 23 Glutamate + 9 Phenylalanine + 12 Glycine + Histidine + 8 Isoleucine + 13 Lysine + 13 Leucine + 12 Methionine + 5 Asparagine + 2 Proline + 5 Glutamine + 4 Arginine + 5 Serine + 7 Threonine + 8 Valine + Tryptophan + 3 Tyrosine __> TroponinC : 7 Alanine [cyto] + 2 Cysteine [cyto] + 23 Aspartate [cyto] + 23 Glutamate [cyto] + 9 Phenylalanine [cyto] + 12 Glycine [cyto] + 0 Histidine [cyto] + 8 Isoleucine [cyto] + 13 Lysine [cyto] + 13 Leucine [cyto] + 12 Methionine [cyto] + 5 Asparagine [cyto] + 2 Proline [cyto] + 5 Glutamine [cyto] + 4 Arginine [cyto] + 5 Serine [cyto] + 7 Threonine [cyto] + 8 Valine [cyto] + 0 Tryptophan [cyto] + 3 Tyrosine [cyto] => TroponinC [cyto]
871. ATP + Ethanolamine __> ADP + Ethanolamine_P : ATP [cyto] + Ethanolamine [cyto] => ADP [cyto] + Ethanolamine_P [cyto]
872. PS_pool __> PS203_204 : PS_pool [lyso] => PS203_204 [lyso]
873. ATP + UTP + Glutamine __> ADP + Glutamate + CTP : ATP [cyto] + UTP [cyto] + Glutamine [cyto] => ADP [cyto] + Glutamate [cyto] + CTP [cyto]
874. Linoleoyl_CoA + DG160_161 __> TAG160_161_182 + CoA : Linoleoyl_CoA [cyto] + DG160_161 [cyto] => TAG160_161_182 [cyto] + CoA [cyto]
875. Linoleoyl_CoA + DG180_181 __> TAG180_181_182 + CoA : Linoleoyl_CoA [cyto] + DG180_181 [cyto] => TAG180_181_182 [cyto] + CoA [cyto]
876. 3_Keto_4_methylzymosterol + NADP+ <=> NADPH + 4alpha_Methylzymosterol : 3_Keto_4_methylzymosterol [micro] + NADP+ [micro] <=> NADPH [micro] + 4alpha_Methylzymosterol [micro]
877. PE160_161 __> DG160_161_P + Ethanolamine : PE160_161 [cyto] => DG160_161_P [cyto] + Ethanolamine [cyto]
878. Zymosterol __> 5alpha_Cholesta_7,24_dien_3beta_ol : Zymosterol [micro] => 5alpha_Cholesta_7,24_dien_3beta_ol [micro]
879. Zymosterol __> 5alpha_Cholesta_7,24_dien_3beta_ol : Zymosterol [peroxy] => 5alpha_Cholesta_7,24_dien_3beta_ol [peroxy]
880. dUMP@cyto <=> dUMP@mito : dUMP [cyto] <=> dUMP [mito]
881. UTP@cyto <=> UTP@mito : UTP [cyto] <=> UTP [mito]
882. ATP + Xanthosine_5P + Glutamine __> AMP + GMP + Glutamate : ATP [cyto] + Xanthosine_5P [cyto] + Glutamine [cyto] => AMP [cyto] + GMP [cyto] + Glutamate [cyto]
883. Stearoyl_CoA + sn_Glycerol_3P __> CoA + 1MG180_3P : Stearoyl_CoA [mito] + sn_Glycerol_3P [mito] => CoA [mito] + 1MG180_3P [mito]
884. Stearoyl_CoA + sn_Glycerol_3P __> CoA + 1MG180_3P : Stearoyl_CoA [cyto] + sn_Glycerol_3P [cyto] => CoA [cyto] + 1MG180_3P [cyto]
885. Arachidonyl_CoA + 9 CoA + 5 FAD + 9 NAD+ __> 10 Acetyl_CoA + 5 FADH2 + 9 NADH : Arachidonyl_CoA [mito] + 9 CoA [mito] + 5 FAD [mito] + 9 NAD+ [mito] => 10 Acetyl_CoA [mito] + 5 FADH2 [mito] + 9 NADH [mito]
886. Methylmalonyl_CoA __> _R__Methylmalonyl_CoA : Methylmalonyl_CoA [mito] => _R__Methylmalonyl_CoA [mito]
887. TAG182_202_205 __> Eicosapentaenoic_acid + DG182_202 : TAG182_202_205 [cyto] => Eicosapentaenoic_acid [cyto] + DG182_202 [cyto]
888. Cholesterol_ester_myr __> Cholesterol_ester_pool : Cholesterol_ester_myr [cyto] => Cholesterol_ester_pool [cyto]
889. Cholesterol_ester_myr __> Cholesterol_ester_pool : Cholesterol_ester_myr [lyso] => Cholesterol_ester_pool [lyso]
890. TAG180_181_204 __> Eicosatetraenoic_acid + DG180_181 : TAG180_181_204 [cyto] => Eicosatetraenoic_acid [cyto] + DG180_181 [cyto]
891. Eicosadienoic_acid@ext + atp@cyto __> Eicosadienoic_acid@cyto + adp@cyto : Eicosadienoic_acid [ext] + ATP [cyto] => Eicosadienoic_acid [cyto] + ADP [cyto]
892. Docosapentaenoic_acid@cyto <=> Docosapentaenoic_acid@micro : Docosapentaenoic_acid [cyto] <=> Docosapentaenoic_acid [micro]
893. Thioredoxin + GDP __> dGDP + Oxidized thioredoxin : Thioredoxin [mito] + GDP [mito] => dGDP [mito] + Oxidized thioredoxin [mito]
894. Thioredoxin + GDP __> dGDP + Oxidized thioredoxin : Thioredoxin [cyto] + GDP [cyto] => dGDP [cyto] + Oxidized thioredoxin [cyto]
895. Hexadecanoyl_ACP __> ACP + Palmitate : Hexadecanoyl_ACP [cyto] => ACP [cyto] + Palmitate [cyto]
896. GMP <=> Guanine + PRPP : GMP [cyto] <=> Guanine [cyto] + PRPP [cyto]
897. Triacylglycerol_pool __> TAG160_161_203 : Triacylglycerol_pool [lyso] => TAG160_161_203 [lyso]
898. Cholesterol_ester_stea __> Cholesterol + Stearate : Cholesterol_ester_stea [lyso] => Cholesterol [lyso] + Stearate [lyso]
899. Cholesterol_ester_stea __> Cholesterol + Stearate : Cholesterol_ester_stea [cyto] => Cholesterol [cyto] + Stearate [cyto]
900. Eicosadienoic_acid + O2 + 2 Ferrocytochrome b5 __> Dihomo_gamma_linolenate + 2 Ferricytochrome b5 : Eicosadienoic_acid [cyto] + O2 [cyto] + 2 Ferrocytochrome b5 [cyto] => Dihomo_gamma_linolenate [cyto] + 2 Ferricytochrome b5 [cyto]
901. Galactose@cyto <=> Galactose@ext : Galactose [cyto] <=> Galactose [ext]
902. 4 CoA + 4 FAD + 4 NAD+ + Palmitoyl_CoA __> 4 Acetyl_CoA + 4 FADH2 + 4 NADH + Octanoyl_CoA : 4 CoA [peroxy] + 4 FAD [peroxy] + 4 NAD+ [peroxy] + Palmitoyl_CoA [peroxy] => 4 Acetyl_CoA [peroxy] + 4 FADH2 [peroxy] + 4 NADH [peroxy] + Octanoyl_CoA [peroxy]
903. 4 CoA + 4 FAD + 4 NAD+ + Palmitoyl_CoA __> 4 Acetyl_CoA + 4 FADH2 + 4 NADH + Octanoyl_CoA : 4 CoA [mito] + 4 FAD [mito] + 4 NAD+ [mito] + Palmitoyl_CoA [mito] => 4 Acetyl_CoA [mito] + 4 FADH2 [mito] + 4 NADH [mito] + Octanoyl_CoA [mito]
904. ATP + dTDP <=> ADP + dTTP : ATP [cyto] + dTDP [cyto] <=> ADP [cyto] + dTTP [cyto]
905. UTP + N_Acetylglucosamine_1P __> UDP_N_acetylglucosamine : UTP [cyto] + N_Acetylglucosamine_1P [cyto] => UDP_N_acetylglucosamine [cyto]
906. TAG160_161_225@lyso __> TAG160_161_225@endo : TAG160_161_225 [lyso] => TAG160_161_225 [micro]
907. TAG160_161_225@cyto __> TAG160_161_225@golgi : TAG160_161_225 [cyto] => TAG160_161_225 [micro]
908. Serine __> Pyruvate + NH3 : Serine [cyto] => Pyruvate [cyto] + NH3 [cyto]
909. _S__3_Hydroxybutyryl_CoA + NAD+ __> NADH + Acetoacetyl_CoA : _S__3_Hydroxybutyryl_CoA [mito] + NAD+ [mito] => NADH [mito] + Acetoacetyl_CoA [mito]
910. TAG180_181_203@cyto __> TAG180_181_203@golgi : TAG180_181_203 [cyto] => TAG180_181_203 [micro]
911. TAG180_181_203@lyso __> TAG180_181_203@endo : TAG180_181_203 [lyso] => TAG180_181_203 [micro]
912. TAG182_203_224 __> Docosatetraenoic_acid + DG182_203 : TAG182_203_224 [cyto] => Docosatetraenoic_acid [cyto] + DG182_203 [cyto]
913. Cerd181_160_1P __> Cerd181_160 : Cerd181_160_1P [cyto] => Cerd181_160 [cyto]
914. Cytidine __> Uridine + NH3 : Cytidine [cyto] => Uridine [cyto] + NH3 [cyto]
915. Linoleate + O2 + 2 Ferrocytochrome b5 __> gamma_Linolenate + 2 Ferricytochrome b5 : Linoleate [cyto] + O2 [cyto] + 2 Ferrocytochrome b5 [cyto] => gamma_Linolenate [cyto] + 2 Ferricytochrome b5 [cyto]
916. Cerd181_160 __> Sphingosine + Palmitate : Cerd181_160 [lyso] => Sphingosine [lyso] + Palmitate [lyso]
917. Cholesterol_ester_dihomogla __> Cholesterol + Dihomo_gamma_linolenate : Cholesterol_ester_dihomogla [lyso] => Cholesterol [lyso] + Dihomo_gamma_linolenate [lyso]

This is Karlstaedt2012 - CardioNet, A Human Metabolic Network (BioModels MODEL1212040000).

Organism: Homo sapiens
Publication: PMID 22929619

Karlstaedt2012 - CardioNet, A Human Metabolic Network
CardioNet is a functionally validated metabolic network of the human cardiomyocyte that enables theorectical studies of cellular metabolic processes.
This model is described in the article:
CardioNet: A human metabolic network suited for the study of cardiomyocyte metabolism.
Karlstaedt A, Fliegner D, Kararigas G, Ruderisch HS, Regitz-Zagrosek V, Holzhütter HG.
BMC Syst Biol. 2012 Aug 29;6(1):114.
Abstract:
BACKGROUND: Availability of oxygen and nutrients in the coronary circulation is a crucial determinant of cardiac performance. Nutrient composition of coronary blood may significantly vary in specific physiological and pathological conditions, for example, administration of special diets, long-term starvation, physical exercise or diabetes. Quantitative analysis of cardiac metabolism from a systems biology perspective may help to a better understanding of the relationship between nutrient supply and efficiency of metabolic processes required for an adequate cardiac output. RESULTS:
Here we present CardioNet, the first large-scale reconstruction of the metabolic network of the human cardiomyocyte comprising 1793 metabolic reactions, including 560 transport processes in six compartments. We use flux-balance analysis to demonstrate the capability of the network to accomplish a set of 368 metabolic functions required for maintaining the structural and functional integrity of the cell. Taking the maintenance of ATP, biosynthesis of ceramide, cardiolipin and further important phospholipids as examples, we analyse how a changed supply of glucose, lactate, fatty acids and ketone bodies may influence the efficiency of these essential processes. CONCLUSIONS:
CardioNet is a functionally validated metabolic network of the human cardiomyocyte that enables theorectical studies of cellular metabolic processes crucial for the accomplishment of an adequate cardiac output. (part 6 of 10)